5alpha-Cholesta-7,24-dien-3beta-ol
KEGG compound C05439

## Properties
  Formula: C27H44O
  Exact mass: 384.3392
  Mol weight: 384.64

## Reactions
  7-Dehydrodesmosterol + Reduced acceptor <=> 5alpha-Cholesta-7,24-dien-3beta-ol + Acceptor (R04667)
  Zymosterol <=> 5alpha-Cholesta-7,24-dien-3beta-ol (R04804, EC 5.3.3.5)
  Lathosterol + NADP+ <=> 5alpha-Cholesta-7,24-dien-3beta-ol + NADPH + H+ (R05703, EC 1.3.1.72)

## Pathways
  Steroid biosynthesis (map00100)
  Metabolic pathways (map01100)

## Classification
  Lipids > ST  Sterol lipids > ST01 Sterols > ST0101 Cholesterol and derivatives

## Cross-references
  CAS: 651-54-7
  PubChem: 7801
  LIPIDMAPS: LMST01010206
  NIKKAJI: J530.073H
